Corynebacterium tuberculostearicum strain DSM 44922 (BioModels MODEL2407310001): Benzoxazinoid biosynthesis
Organism: Corynebacterium tuberculostearicum
1 reaction and 2 genes.
The model assigns no subsystems; reactions are grouped by the KEGG pathway of their KEGG reaction, so a group may be only a fragment of its pathway.

- C'-(3-Indolyl)-glycerol 3-phosphate -> Glyceraldehyde 3-phosphate + Indole in the cytosol. Tryptophan synthase (indoleglycerol phosphate) (EC 4.1.2.8, 4.2.1.20), encoded by WP_179387117.1 or (WP_179387116.1 and WP_179387117.1).